Ageladine A
Sus scrofa, Comparative Toxicogenomics Database, MeSH C482289

Ageladine A affects the activity of protein:
- CSNK1A1 (PMID 21413800)

Ageladine A analog results in decreased activity of protein:
- CSNK1A1 (PMID 21413800)
